Text mining of the figure suggests these Homo sapiens genes: FKBP5, FBP1, ALDOB, PCK1
Text mining of the figure suggests these Mus musculus genes: Fkbp5, Fbp1, Aldob, Pck1

Caption: GR expression is increased in the diabetic proximal tubule. Cortisol binds GR and translocates to the nucleus where it localizes to glucocorticoid response elements (GRE) in genes like FKBP5. Decreased chromatin accessibility of GRE in the FKBP5 gene body is observed as reduced accessibility of proximal-tubule-specific ATAC peaks in DKD (red triangles). Reduced accessibility of FKBP5 GRE leads to reduced transactivation by GR and reduced FKBP5 expression. Reduced FKBP5 expression decreases activity of the GR negative feedback loop. In the absence of FKBP5 negative feedback, GR can exert both DNA-binding-dependent and DNA-binding-independent actions that lead to adverse metabolic effects, anti-inflammatory effects, and increased gluconeogenesis. GR hallmark pathway genes that are differentially expressed in our study include: CDKN1A, CREBBP, EGR1, FKBP5, FOS, HSP90AA1, ICAM1, JUN, MAPK10, NCOA2, NFKB1, NR3C1, NR4A1, PBX1, PCK2, PRKACB, SGK1, SMARCA4, STAT1, STAT5A, STAT5B.
Paper: Multimodal single cell sequencing implicates chromatin accessibility and genetic background in diabetic kidney disease progression. Parker C. Wilson, et al. Nat Commun. 2022;13:5253. PMC9448792, F8
Pathway figure: Altered glucocorticoid receptor signaling in the diabetic proximal tubule
